TIMM22 (translocase of inner mitochondrial membrane 22 homolog (yeast))
Signalling relations curated in SPIKE. Organism: Homo sapiens.

Interacts with: TIMM10B (Y2H) [PMID 17145710]; TIMM9 (Y2H) [PMID 17145710]; TIMM10 (Y2H) [PMID 17145710]